Relations of Homo sapiens LCMT1-AS1 in Comparative Toxicogenomics Database, through Pathway Commons

LCMT1-AS1 is affected by benzo[e]pyrene [PMID 30157460]; methapyrilene [PMID 30157460].